An enzyme

## Reaction
beta-nicotinamide D-ribonucleotide + H2O = D-ribose 5-phosphate + nicotinamide

## Reactions in KEGG
Nicotinamide D-ribonucleotide + H2O <=> Nicotinamide + D-Ribose 5-phosphate (R01270)

## Substrates
beta-nicotinamide D-ribonucleotide; H2O

## Products
D-ribose 5-phosphate; nicotinamide

## Pathways
Nicotinate and nicotinamide metabolism (map00760)

Name of this enzyme: NMN nucleosidase
EC 3.2.2.14
Class: Hydrolases > Glycosylases > Hydrolysing N-glycosyl compounds
Systematic name: nicotinamide-nucleotide phosphoribohydrolase
Also called: NMNase; nicotinamide mononucleotide nucleosidase; nicotinamide mononucleotidase; NMN glycohydrolase; NMNGhase

## Comment
The enzyme is thought to participate in an NAD+-salvage pathway. In eukaryotic organisms this activity has been attributed to EC 3.2.2.6, ADP-ribosyl cyclase/cyclic ADP-ribose hydrolase.

## History
EC 3.2.2.14 created 1976, modified 2018

## References
Andreoli AJ et al. The pyridine nucleotide cycle: presence of a nicotinamide mononucleotide-specific glycohydrolase in Escherichia coli. Biochem Biophys Res Commun 49:264-9 (1972) PMID:4342726
Imai T. Isolation and properties of a glycohydrolase specific for nicotinamide mononucleotide from Azotobacter vinelandii. J Biochem 85:887-99 (1979) PMID:457634
Imai T. Properties of allosteric nicotinamide mononucleotide glycohydrolase from Azotobacter vinelandii: activation and inhibition. J Biochem 101:163-73 (1987) PMID:3571198
